Salicylamide Drug Metabolism Action Pathway (PW145833)

Organism: Homo sapiens
Category: Drug Action

Compounds and other labels in the diagram:
Salicylamide